Glycolysis in Burkholderia ambifaria (strain MC40-6)

Class: Carbohydrate degradation

Sub-pathway: D-glyceraldehyde 3-phosphate and glycerone phosphate from D-glucose
Step 2 of 4: Glucose-6-phosphate isomerase, gene pgi (BamMC406_1835), UniProt B1YRY9, EC 5.3.1.9
  alpha-D-glucose 6-phosphate = beta-D-fructose 6-phosphate [RHEA:11816]
  Location: Cytoplasm
  Function: Catalyzes the reversible isomerization of glucose-6-phosphate to fructose-6-phosphate.
  Evidence for the pathway: by sequence model

Sub-pathway: pyruvate from D-glyceraldehyde 3-phosphate
Step 3 of 5: 2,3-bisphosphoglycerate-dependent phosphoglycerate mutase, gene gpmA (BamMC406_2774), UniProt B1YNA6, EC 5.4.2.11
  (2R)-2-phosphoglycerate = (2R)-3-phosphoglycerate [RHEA:15901]
  Evidence for the pathway: by sequence model
Step 4 of 5: Enolase, gene eno (BamMC406_2017), UniProt B1YT09, EC 4.2.1.11
  (2R)-2-phosphoglycerate = phosphoenolpyruvate + H2O [RHEA:10164]
  Cofactors: Mg(2+)
  Location: Cytoplasm. Secreted. Cell surface
  Evidence for the pathway: by sequence model
